iron protoporphyrin IX
Ovis aries, Comparative Toxicogenomics Database, MeSH C448299

Iron protoporphyrin IX results in increased activity of protein:
- PTGS1 (PMID 12538810)
